Steps in the macroautophagy pathway
Autophagy and Aging. Nuria Martinez-Lopez, et al. Adv Exp Med Biol. ;847:73-87. PMC4644734, F1

Steps in the macroautophagy pathway. Macroautophagy is a cellular quality control mechanism that requires greater than 30 Atg gene products to deliver cytosolic cargo to lysosomes for their degradation. Starvation or stressors activate macroautophagy by increasing the interaction of Beclin1 with additional proteins to generate the Class III phosphoinositide 3-kinase (PI3K) complex, which gives rise to PI3Ps to recruit ATG proteins (e.g., ULK1) for autophagosome formation. Activation of ATG7 (E1-like ligase) forms the ATG5-ATG12 conjugate, which binds to ATG16L1 to form the ATG5-ATG12-ATG16L1 complex. ATG5-ATG12-ATG16L1 facilitates lipidation of cytosolic LC3-I into autophagosome membrane-bound LC3-II. LC3-II-positive autophagosomes engulf cargo and target it to lysosomes, wherein a battery of hydrolases degrades cargo into amino- and fatty acids. A tight regulatory crosstalk between the nutrient sensor mTOR and ULK1 orchestrates autophagy. Green arrows indicate activating steps and red arrows indicate inhibitory steps

Possible Homo sapiens genes, matched automatically to the figure's text: ATG14, ULK1, MTOR, ATG16L1, ATG7
